N4x-N4y:*-C5a:C8x+C8y-C8x+C8y
KEGG reaction class RC01908 (atom-type changes at the reaction centre, the different atoms and the matched atoms)

Substrate-product pairs
  N-Acetylindoxyl / Indoxyl
  5-FU / Carmofur

Reactions
  N-Acetylindoxyl <=> Indoxyl (R03911)
  Carmofur <=> 5-FU (R11890)

Pathways
  Tryptophan metabolism (rn00380)
  Drug metabolism - other enzymes (rn00983)
